Text mining of the figure suggests these Homo sapiens genes: HK3, PGM2, PFKFB3, GPI, PFKL, ALDOC, ENO2, GOT2, L2HGDH, MDH1, IDH2, SLC6A12, SLC6A13, SLC3A2, SLC25A10, MAX, F2

Caption: (a) Primary bone marrow-derived macrophages were transduced with lentivirus encoding the indicated shRNAs. At the indicated time point after stimulation with IFN-γ and zymosan, macrophages were lysed and subjected to metabolomic profiling. (b) Pathway activity map illustrating increased flux through the pentose phosphate pathway on Pfkl knockdown. Red text indicates elevated, and blue text indicates reduced metabolite on Pfkl knockdown. (c) RAW264.7 cells were transduced with the indicated shRNAs, and NADPH levels were quantified by enzymatic cycling assay. Data represent the mean of triplicates±s.d. *P≤0.05 as determined by Student's t-test.
Paper: Functional genomics identifies negative regulatory nodes controlling phagocyte oxidative burst. Daniel B. Graham, et al. Nat Commun. 2015;6:7838. PMC4518307, F5
Pathway figure: Functional genomics identifies negative regulatory nodes controlling phagocyte oxidative burst
